Automatic matches of the figure's words to Homo sapiens gene names (unchecked): CES1, CYP1A2, CYP2C19, CYP2B6, CYP2C9, CYP3A4

Caption: The metabolic pathway of clopidogrel and its targeted receptor. Intestinal absorption of the prodrug clopidogrel is limited by P-glycoprotein (P-gp). After absorption, the clopidogrel (inactive) is oxidized to 2-oxo clopidogrel (still inactive) by CYP450 enzymes. The 2-oxo clopidogrel is then transformed into active metabolites that will bind to P2Y12 receptor on platelet surfaces.
Paper: Pharmacokinetic and Pharmacodynamic Responses to Clopidogrel: Evidences and Perspectives. Yan-Jiao Zhang, et al. Int J Environ Res Public Health. 2017 Mar;14(3):301. PMC5369137, F1
Pathway figure: Metabolic pathway of clopidogrel and its targeted receptor
